guanosine 3',5'-cyclic phosphate 5'-nucleotidohydrolase
KEGG reaction R01234

## Equation
3',5'-Cyclic GMP + H2O <=> GMP

## Compounds
  H2O (C00001, H2O)
  GMP (C00144, C10H14N5O8P)
  3',5'-Cyclic GMP (C00942, C10H12N5O7P)

## Substrate-product pairs
  GMP / 3',5'-Cyclic GMP (RC00296)

## Pathways
  Purine metabolism (map00230)
  Metabolic pathways (map01100)

## Enzymes
  3',5'-cyclic-nucleotide phosphodiesterase (EC 3.1.4.17)
  3',5'-cyclic-GMP phosphodiesterase (EC 3.1.4.35)

## Orthologs
  3',5'-cyclic-nucleotide phosphodiesterase (cpdP, K01120): human PDE10A, PDE7B, PDE2A, PDE4A, PDE4B, PDE4C, PDE4D, PDE7A, PDE8A, PDE8B; budding yeast PDE1, PDE2
  rod cGMP-specific 3',5'-cyclic phosphodiesterase subunit alpha (PDE6A, K08718): human PDE6A
  cGMP-inhibited 3',5'-cyclic phosphodiesterase B (PDE3B, K13296): human PDE3A, PDE3B
  dual 3',5'-cyclic-AMP and -GMP phosphodiesterase 11 (PDE11, K13298): human PDE11A
  calcium/calmodulin-dependent 3',5'-cyclic nucleotide phosphodiesterase (PDE1, K13755): human PDE1A, PDE1C, PDE1B
  rod cGMP-specific 3',5'-cyclic phosphodiesterase subunit beta (PDE6B, K13756): human PDE6B
  cone cGMP-specific 3',5'-cyclic phosphodiesterase subunit alpha' (PDE6C, K13757): human PDE6C
  retinal rod rhodopsin-sensitive cGMP 3',5'-cyclic phosphodiesterase subunit delta (PDE6D, K13758): human PDE6D
  retinal rod rhodopsin-sensitive cGMP 3',5'-cyclic phosphodiesterase subunit gamma (PDE6G, K13759): human PDE6G
  retinal cone rhodopsin-sensitive cGMP 3',5'-cyclic phosphodiesterase subunit gamma (PDE6H, K13760): human PDE6H
  high affinity cGMP-specific 3',5'-cyclic phosphodiesterase 9 (PDE9, K13761): human PDE9A
  cGMP-specific 3',5'-cyclic phosphodiesterase (PDE5, K13762): human PDE5A
  cGMP-specific 3',5'-cyclic phosphodiesterase, invertebrate (PDE6N, K13763)
  cGMP-dependent 3',5'-cyclic phosphodiesterase (PDE2A, K18283): human PDE2A
  cAMP and cAMP-inhibited cGMP 3',5'-cyclic phosphodiesterase 10 (PDE10, K18438): human PDE10A
  cGMP-inhibited 3',5'-cyclic phosphodiesterase A (PDE3A, K19021): human PDE3A
  3',5'-cyclic-nucleotide phosphodiesterase (K07097)

## Cross-references
  RHEA: 16960
